Tert (MGI:MGI:1202709)
Organism: Mus musculus
Type: Gene Ontology causal activity model

Annotated activities:
- Tert acts causally upstream of or within positive regulation of D-glucose import across plasma membrane (occurs in myoblast) [mutant phenotype: PMID 24970747]
- Tert has protein binding; input Slc2a1; occurs in myoblast [physical interaction: PMID 24970747]
- Tert has protein binding; input Slc2a4; occurs in myoblast [physical interaction: PMID 24970747]
- Tert has protein binding; input Slc2a12; occurs in myoblast [physical interaction: PMID 24970747]
- Tert has protein binding; input Pif1 [physical interaction: PMID 17130244]
- Tert has telomerase activity [direct assay: PMID 14701760]
Other statements:
- Tert (located in cytoplasm (part of myoblast)) [direct assay: PMID 24970747]
- Tert (located in plasma membrane (part of myoblast)) [direct assay: PMID 24970747]